# antheraxanthin:ascorbate oxidoreductase
KEGG reaction R07179

Equation:
Antheraxanthin + Ascorbate <=> Zeaxanthin + Dehydroascorbate + H2O

Compounds:
H2O (C00001, H2O)
Ascorbate (C00072, C6H8O6)
Dehydroascorbate (C05422, C6H6O6)
Zeaxanthin (C06098, C40H56O2)
Antheraxanthin (C08579, C40H56O3)

Substrate-product pairs:
Ascorbate / Dehydroascorbate (RC00092)
Zeaxanthin / Antheraxanthin (RC01624)

Pathways:
Carotenoid biosynthesis (map00906)
Metabolic pathways (map01100)
Biosynthesis of secondary metabolites (map01110)

Enzymes:
violaxanthin de-epoxidase (EC 1.23.5.1)

Orthologs:
violaxanthin de-epoxidase (VDE, NPQ1, K09839): Arabidopsis NPQ1

Comment:
second step of two-step reaction (see R10055, R07178+R07179)

Cross-references:
RHEA: 21803
